Reaction: alpha-Hydroxytamoxifen + NADP(+) + H2O = H(+) + tamoxifen + O2 + NADPH
Mass and charge balanced.
Compounds:
- alpha-Hydroxytamoxifen (MNXM10668; chebi:80553), C26H29NO2, charge 0, SMILES CC(O)/C(C1=CC=CC=C1)=C(\C1=CC=CC=C1)C1=CC=C(OCCN(C)C)C=C1
- NADP(+) (MNXM5; chebi:58349), C21H25N7O17P3, charge -3, SMILES NC(=O)C1=CC=C[N+]([C@@H]2O[C@H](COP(=O)([O-])OP(=O)([O-])OC[C@H]3O[C@@H](N4C=NC5=C4N=CN=C5N)[C@H](OP(=O)([O-])[O-])[C@@H]3O)[C@@H](O)[C@H]2O)=C1
- H2O (WATER; mnx:WATER), H2O, charge 0, SMILES [H]O[H]
- H(+) (MNXM1; mnx:PROTON), H, charge 1, SMILES [H+]
- tamoxifen (MNXM2035; chebi:41774), C26H29NO, charge 0, SMILES CC/C(C1=CC=CC=C1)=C(\C1=CC=CC=C1)C1=CC=C(OCCN(C)C)C=C1
- O2 (MNXM735438; chebi:15379), O2, charge 0, SMILES O=O
- NADPH (MNXM738702; chebi:57783), C21H26N7O17P3, charge -4, SMILES NC(=O)C1=CN([C@@H]2O[C@H](COP(=O)([O-])OP(=O)([O-])OC[C@H]3O[C@@H](N4C=NC5=C4N=CN=C5N)[C@H](OP(=O)([O-])[O-])[C@@H]3O)[C@@H](O)[C@H]2O)C=CC1

The same reaction in each source database:
- KEGG: Tamoxifen + NADPH + Oxygen + H+ <=> alpha-Hydroxytamoxifen + NADP+ + H2O
- ModelSEED: NADPH + O2 + H+ + Tamoxifen = H2O + NADP + alpha-Hydroxytamoxifen

Names: R08271; unspecific monooxygenase
EC numbers: 1.14.14.-; 1.14.14.1 (unspecific monooxygenase)
Source identifiers: KEGG R08271, ModelSEED rxn11799
MetaNetX MNXR111826
